NNT-AS1 (Homo sapiens): relations recorded in Comparative Toxicogenomics Database
This database curates links between chemicals and genes. Its gene-to-gene pairs are inferred by rule, often only because both genes are linked to the same chemical, so the cited papers may not show a direct effect.

NNT-AS1 has its expression controlled by NOG [PMID 27188386].
NNT-AS1 is affected by avobenzone [PMID 31016361]; dorsomorphin [PMID 27188386]; methylmercury chloride [PMID 28001369]; trichostatin A [PMID 26272509, 27188386]; triclosan [PMID 30510588]; valproic acid [PMID 28001369].